Data on one enzyme class from the literature (BRENDA)
Reaction: sucrose + a (1->6)-alpha-D-glucan = D-fructose + a (1->6)-alpha-D-glucan containing a (1->2)-alpha-D-glucose branch
Natural substrates and products in Leuconostoc mesenteroides: sucrose + a (1->6)-alpha-D-glucan -> D-fructose + a (1->6)-alpha-D-glucan containing a (1->2)-alpha-D-glucose branch [Brison 2013]; sucrose + alpha-1,6-dextran -> D-fructose + alpha-1,6-dextran containing a (1->2)-alpha-D-glucose branch [Brison 2013]
Substrates and products in Leuconostoc mesenteroides: sucrose + luteolin -> D-fructose + luteolin glucoside [Malbert 2018]; sucrose + morin -> D-fructose + morin glucoside (product: one mono-glucoside, three di-glucosides and one tri-glucoside) [Malbert 2018]; sucrose + naringenin -> D-fructose + naringenin glucoside (product: one naringenin mono-glucoside, two di-glucosides and one tri-glucoside) [Malbert 2018]; sucrose + quercetin -> D-fructose + quercetin glucoside [Malbert 2018]; the formation of alpha-(1->2) branching is kinetically controlled and can occur onto vicinal alpha-(1->6)-linked D-Glc residues. The branching process is stochastic and the enzyme acceptor site can accommodate both linear and poly-branched acceptors [Brison 2013]; sucrose + alpha-D-Glc-(1->6)-alpha-D-Glc-(1->6)-alpha-D-Glc-(1->4)-alpha-D-Glc -> D-fructose + alpha-D-Glc-(1->2)-alpha-D-Glc-(1->6)-alpha-D-Glc-(1->6)-alpha-D-Glc-(1->4)-alpha-D-Glc + alpha-D-Glc-(1->2)-alpha-D-Glc-(1->6)-[alpha-D-Glc-(1->2)]-alpha-D-Glc-(1->6)-alpha-D-Glc-(1->4)-alpha-D-Glc [Brison 2013]; sucrose + alpha-D-Glc-(1->6)-[alpha-D-Glc-(1->2)]-alpha-D-Glc-(1->6)-alpha-D-Glc-(1->4)-alpha-D-Glc -> D-fructose + ? [Brison 2013]; recombinant protein DSR-E synthesizes both alpha-1,6 and alpha-1,2 glucosidic linkages in transglucosylation reactions using sucrose as the donor and maltose as the acceptor. Each of the two catalytic domains is highly regiospecific, CD1 being specific for the synthesis of alpha-1,6 glucosidic bonds and CD2 only catalyzing the formation of alpha-1,2 linkages [Fabre 2005]; sucrose + a (1->6)-alpha-D-glucan -> D-fructose + a (1->6)-alpha-D-glucan containing a (1->2)-alpha-D-glucose branch [Fabre 2005]; sucrose + alpha-1,6-dextran -> D-fructose + alpha-1,6-dextran containing a (1->2)-alpha-D-glucose branch [Fabre 2005]; sucrose + maltose -> D-fructose + ? [Fabre 2005]
Variants in Leuconostoc mesenteroides: W2135F (mutant displays 3-4fold improved activity with naringenin) [Malbert 2018]; W2135G (mutant displays 3-4fold improved activity with naringenin) [Malbert 2018]; W2135G (mutant synthesizes four times more morin glucoside than the wild-type) [Malbert 2018]; W2135I/F2136Y (mutant displays 3-4fold improved activity with naringenin, about 60% conversion. Mutant converts nearly 3-times more naringenin than luteolin (59% and 17%, conversion, respectively)) [Malbert 2018]; W2135L-F2136L (mutant significantly synthesizes quercetin di-glucoside) [Malbert 2018]; W2135V (mutant displays 3-4fold improved activity with naringenin) [Malbert 2018]; expression of truncated forms of enzyme containing either catalytic domain CD1 or CD2. Enzymes devoid of CD2 synthesize products containing only alpha-1,6 linkages. Enzymes devoid of CD1 modified alpha-1,6 linear oligosaccharides and dextran acceptors through the formation of alpha-1,2 linkages [Fabre 2005]
Crystal structure in Leuconostoc mesenteroides: structure in complex with D-glucose, isomaltosyl, or isomaltotriosyl residues. Three glucose-binding sites exist in the catalytic gorge and six additional binding sites at the surface of domains B, IV, and V [Brison 2016]
Cloning in Leuconostoc mesenteroides: expression in Escherichia coli [Fabre 2005]
Application in Leuconostoc mesenteroides: synthesis (use of enzyme to generate a platform for flavonoid glucosylation. Engineered variants show remarkable ability for luteolin, morin and naringenin glucosylation with conversion ranging from 30% to 90%) [Malbert 2018]
Substrates and products in Leuconostoc citreum: sucrose -> D-glucose + leucrose + ? [Fontagne-Faucher 2015]; sucrose + alpha-(1->6)-dextran -> D-fructose + alpha-(1->6)-dextran containing a (1->2)-alpha-D-glucose branch [Fontagne-Faucher 2015]
Specific activity in Leuconostoc citreum: 12 µmol/min/mg (30°C, pH 5.8) [Fontagne-Faucher 2015]
Subunits in Leuconostoc citreum: x * 145000, calculated from sequence [Fontagne-Faucher 2015]
Cloning in Leuconostoc citreum: expression in Escherichia coli [Fontagne-Faucher 2015]

Substrates and products in Leuconostoc citreum NRRL B-1299: sucrose -> D-glucose + leucrose + ? [Fontagne-Faucher 2015]; sucrose + alpha-(1->6)-dextran -> D-fructose + alpha-(1->6)-dextran containing a (1->2)-alpha-D-glucose branch [Fontagne-Faucher 2015]

Enzyme: EC 2.4.1.373: alpha-(1->2) branching sucrase.
Class: Transferases > Glycosyltransferases > Hexosyltransferases
Synonyms: brsA, dextransucrase, DsrE, GBD-CD2
Protein in Leuconostoc mesenteroides: dsrE (Q8G9Q2) [Brison 2016, Malbert 2018, Brison 2013, Fabre 2005]
Names used in Leuconostoc mesenteroides: GBD-CD2 [Brison 2016, Brison 2013]; dextransucrase [Fabre 2005]; DsrE [Fabre 2005]
Protein in Leuconostoc citreum: studied in [Fontagne-Faucher 2015]
Names used in Leuconostoc citreum: brsA [Fontagne-Faucher 2015]

References:
[Fontagne-Faucher 2015] Fontagne-Faucher, C.; Monsan, P.; Remaud-Simeon, M.; Moulis, C. Inventory of the GH70 enzymes encoded by Leuconostoccitreum NRRL B-1299 - identification of three novel alpha-transglucosylases (2015), FEBS J., 282, 2115-2130 .
[Brison 2016] Brison, Y.; Malbert, Y.; Czaplicki, G.; Mourey, L.; Remaud-Simeon, M.; Tranier, S. Structural insights into the carbohydrate binding ability of an alpha-(1->2) branching sucrase from glycoside hydrolase family 70 (2016), J. Biol. Chem., 291, 7527-7540 .
[Malbert 2018] Malbert, Y.; Moulis, C.; Brison, Y.; Morel, S.; Andre, I.; Remaud-Simeon, M. Engineering a branching sucrase for flavonoid glucoside diversification (2018), Sci. Rep., 8, 15153 .
[Brison 2013] Brison, Y.; Laguerre, S.; Lefoulon, F.; Morel, S.; Monties, N.; Potocki-Veronese, G.; Monsan, P.; Remaud-Simeon, M. Branching pattern of gluco-oligosaccharides and 1.5kDa dextran grafted by the alpha-1,2 branching sucrase GBD-CD2 (2013), Carbohydr. Polym., 94, 567-576 .
[Fabre 2005] Fabre, E.; Bozonnet, S.; Arcache, A.; Willemot, R.M.; Vignon, M.; Monsan, P.; Remaud-Simeon, M. Role of the two catalytic domains of DSR-E dextransucrase and their involvement in the formation of highly alpha-1,2 branched dextran (2005), J. Bacteriol., 187, 296-303 .